# formate:proton oxidoreductase
KEGG reaction R12754

Equation
CO2 + Hydrogen <=> Formate

Compounds
- CO2 (C00011, CO2)
- Formate (C00058, CH2O2)
- H+ (C00080, H)
- Hydrogen (C00282, H2)

Substrate-product pairs
- CO2 / Formate (RC02796)

Pathways
- Methane metabolism (map00680)
- Other carbon fixation pathways (map00720)
- Metabolic pathways (map01100)
- Microbial metabolism in diverse environments (map01120)
- Carbon metabolism (map01200)

Modules
- Reductive acetyl-CoA pathway (Wood-Ljungdahl pathway) (M00377)

Enzymes
- hydrogen-dependent carbon dioxide reductase (EC 1.17.98.5)
- (EC 1.17.98.-)

Orthologs
- formate dehydrogenase (hydrogenase) / hydrogen-dependent carbon dioxide reductase (fdhF, K22015): E. coli fdhF
- iron hydrogenase HydA2 (hydA2, K25123)
- FeS-containing electron transfer protein (hycB, K25124)

Comment
- formate dehydrogenase (hydrogen)
